A biochemical reaction

[Equation]
L-Serine-phosphoethanolamine + H2O <=> L-Serine + Ethanolamine phosphate

[Compounds]
  H2O (C00001, H2O)
  L-Serine (C00065, C3H7NO3)
  Ethanolamine phosphate (C00346, C2H8NO4P)
  L-Serine-phosphoethanolamine (C03872, C5H13N2O6P)

[Substrate-product pairs]
  L-Serine / L-Serine-phosphoethanolamine (RC00017)
  Ethanolamine phosphate / L-Serine-phosphoethanolamine (RC00425)

[Pathways]
  Glycerophospholipid metabolism (map00564)

The reaction described above: serine-phosphoethanolamine ethanolaminephosphohydrolase
KEGG reaction R02817

[Enzymes]
  serine-ethanolaminephosphate phosphodiesterase (EC 3.1.4.13)

[Cross-references]
  RHEA: 17116
